Caption: Hypothetical models for the regulation of synapse-organizing proteins by glypicans. (A) Fine structures of HS generated during biosynthetic processes may regulate the affinity strength between the synapse-organizing proteins affecting their signal strengths. (B) Extracellular regulation of HS structures by heparanase and 6-O endosulfatase (Sulf). Fragmentation of HS by heparanase and 6-O desulfation by Sulf may turn the signal off and change the signal strength of synapse-organizing proteins, respectively. (C) Effects of the glypican shedding on the synapse-organizing proteins. Shed glypicans may not activate synapse-organizing proteins (α pathway), but instead activate an alternative signaling pathway (β pathway).
Paper: Glypicans and Heparan Sulfate in Synaptic Development, Neural Plasticity, and Neurological Disorders. Keisuke Kamimura, et al. Front Neural Circuits. 2021;15:595596. PMC7928303, F3
Pathway figure: Hypothetical models for the regulation of synapse-organizing proteins by glypicans
